A model of luteolin-induced cell death in lung cancer cells
A Superoxide-Mediated Mitogen-Activated Protein Kinase Phosphatase-1 Degradation and c-Jun NH2-Terminal Kinase Activation Pathway for Luteolin-Induced Lung Cancer Cytotoxicity. Lang Bai, et al. Mol Pharmacol. 2012 Apr;81(4):549-555. PMC3310416, Fig. 6

A model of luteolin-induced cell death in lung cancer cells. Whereas luteolin activates MKK7, ROS-mediated suppression of MKP-1 underlies the main mechanism for luteolin-induced JNK activation and cytotoxicity.

Text mining of the figure suggests these Homo sapiens genes: MAP2K7, MAPK8, MAPK10, MAPK9, DUSP1
